MNXR115653: Alkylphosphonate ABC transport

Reaction: H(+) [side 1] + ADP [side 1] + alkylphosphonate [side 1] + phosphate [side 1] = ATP [side 1] + alkylphosphonate [side 2] + H2O [side 1]
Mass and charge balanced. Transport between compartments.
Compounds:
- H(+) (MNXM1; mnx:PROTON), H, charge 1, SMILES [H+]
- ADP (MNXM40333; chebi:456216), C10H12N5O10P2, charge -3, SMILES NC1=NC=NC2=C1N=CN2[C@@H]1O[C@H](COP(=O)([O-])OP(=O)([O-])[O-])[C@@H](O)[C@H]1O
- alkylphosphonate (MNXM8270; chebi:60983)
- phosphate (MNXM9; chebi:43474), HO4P, charge -2, SMILES [H]OP(=O)([O-])[O-]
- ATP (MNXM3; chebi:30616), C10H12N5O13P3, charge -4, SMILES NC1=NC=NC2=C1N=CN2[C@@H]1O[C@H](COP(=O)([O-])OP(=O)([O-])OP(=O)([O-])[O-])[C@@H](O)[C@H]1O
- H2O (WATER; mnx:WATER), H2O, charge 0, SMILES [H]O[H]
EC numbers: 3.6.3.28 (Transferred entry: 7.3.2.2); 7.3.2.2 (ABC-type phosphonate transporter)

The same reaction in each source database:
- MetaCyc ABC-23-RXN: ATP [inside] + H2O [inside] + an alkylphosphonate [outside] => ADP [inside] + phosphate [inside] + an alkylphosphonate [inside] + H+ [inside]
- ModelSEED rxn05191 (Alkylphosphonate ABC transport): H2O [inside] + ATP [inside] + Alkylphosphonate [outside] = ADP [inside] + Phosphate [inside] + H+ [inside] + Alkylphosphonate [inside]
- ModelSEED rxn27633 (ABC-23-RXN.cp): H2O [inside] + ATP [inside] + Alkylphosphonates [outside] = ADP [inside] + Phosphate [inside] + H+ [inside] + Alkylphosphonates [inside]
